Caption: Schematic of strategy targeting CRH-nTS pathway. A Cre-expressing AAV driven by the CRH promoter (CRH-Cre-AAV) was injected into the PVN. Following 1 wk recovery, one of three Cre-dependent (Cd), retrogradely-transported (rg) AAVs was injected into the nTS: 1) AAV expressing Gq-Designer Receptor Exclusively Activated by Designer Drug (Gq-DREADD); 2) AAV expressing Gi-DREADD, or 3) AAV expressing GFP alone with no DREADD. Strategy allows for chemogenetic activation (Gq) or inhibition (Gi) of CRH neurons projecting to nTS to interrogate their influence on strength of the peripheral chemoreflex (PCR) in response to acute hypoxia (Hx). CRH, corticotropin-releasing hormone; GFP, green fluorescent protein; nTS, nucleus of the solitary tract; PVN, paraventricular nucleus; VRG, ventral respiratory group
Paper: Orexin facilitates the peripheral chemoreflex in the active phase via
corticotropin-releasing hormone neurons that project to the nucleus of the
solitary tract. Ruwaida Ben Musa, et al. Function (Oxf). 2026 Feb 1;7(1). PMC12850509, F1
Pathway figure: Strategy targeting CRH-nTS pathway
